One subsystem of Lesiczka2024 - Genome-scale Metabolic Model Midichloria mitochondrii (BioModels MODEL2404170001), a genome-scale metabolic model of Candidatus Midichloria mitochondrii: 2 reactions and 3 genes.
The model assigns no subsystems; reactions are grouped by the KEGG pathway of their KEGG reaction, so a group may be only a fragment of its pathway.

1. Lysine decarboxylase, EC 4.1.1.18
   H+ + L-Lysine => 1,5-Diaminopentane + CO2  (cytosol)
   Genes: Ir9_Mm_00757

2. Phenylalanine transaminase, EC 2.6.1.1, 2.6.1.5, 2.6.1.57, 2.6.1.9
   2-Oxoglutarate + L-Phenylalanine <=> L-Glutamate + Phenylpyruvate  (cytosol)
   Genes: Ir9_Mm_00324 or Ir9_Mm_00897

Subsystem: Tropane, piperidine and pyridine alkaloid biosynthesis